# Adenosine receptor A2b (gene ADORA2B, UniProt P29275, HMDBP01656, locus 17p12)

Organism: Homo sapiens
Type: enzyme
Location: Cell membrane; Multi-pass membrane protein
General function: Involved in G-protein coupled receptor protein signaling pathway
Specific function: Receptor for adenosine. The activity of this receptor is mediated by G proteins which activate adenylyl cyclase
Domains: 7tm_1 (PF00001)

## Associated metabolites
Adenosine (PMID 20370662, 20370661, 17321471, 16339914, 20136829, 17438146, 17442976); Theophylline (PMID 11752352, 16545350, 16581066, 12954362, 15980878, 3588607); Enprofylline (PMID 15980878, 11752352)

## Pathways
Intracellular Signalling Through Adenosine Receptor A2b and Adenosine (SMP00321)

## Gene Ontology
Component: cell part; membrane part; intrinsic to membrane; integral to membrane
Function: adenosine receptor activity, g-protein coupled; purinergic nucleotide receptor activity, g-protein coupled; nucleotide receptor activity, g-protein coupled; g-protein coupled receptor activity; transmembrane receptor activity; receptor activity; signal transducer activity; molecular transducer activity
Process: g-protein coupled receptor protein signaling pathway; cell surface receptor linked signaling pathway; signaling pathway; signaling

## References
PMID 15489334, PMID 1325798, PMID 7558011